SFRP2
Organism: Homo sapiens
Identifier: Q96HF1
Protein name: Secreted frizzled-related protein 2

Regulation collected from pathway and interaction resources:
PAX6 (Paired box protein Pax-6) activates SFRP2 [SPIKE; PMID 11069887, 20027618]
FOXO1 (Forkhead box protein O1) induces transcription of SFRP2 [TFactS; PMID 19896444]
FOXO3 (Forkhead box protein O3) induces transcription of SFRP2 [TFactS; PMID 19896444]
FOXP3 (Forkhead box protein P3) regulates transcription of SFRP2 [HTRIdb; PMID 20554955]
GLI1 (Transcription activator GLI1) represses transcription of SFRP2 [TFactS; PMID 12444557]
MEF2C (Myocyte-specific enhancer factor 2C) represses transcription of SFRP2 [Pavlidis2021; PMID 22161640]
POU2F1 (POU domain, class 2, transcription factor 1) induces transcription of SFRP2 [ExTRI, NTNU.Curated; PMID 16077992]
hsa-miR-218 targets the mRNA of SFRP2 [miRTarBase; PMID 21501592, 23060446, 24091133, 27738322]
hsa-miR-22-3p targets the mRNA of SFRP2 [miRTarBase; PMID 31891366]
hsa-miR-29a-3p targets the mRNA of SFRP2 [miRTarBase; PMID 20551325]

Intercellular roles and location: ecm, extracellular, intracellular, ligand, ligand regulator, secreted
NetPath pathways: Wnt
SignaLink pathways: WNT